The Uncharacterized Bacterial 4 TMS Protein (UB4P) Family (TC 9.B.58)
============================================================

Transporter Classification Database family. Class 9: Incompletely Characterized Transport Systems; subclass 9.B: Putative transport proteins.

Nothing is know about the functions of members of the UB4P Family. These proteins occur in mycoplasma species. They show some similarity with the N-terminal domains of some guanylate cyclases of family 9.B.34 as well as the N-terminal domains of ABC transport proteins of TC family 3.A.1.134.